Pathway figure: Mechanisms and cellular roles of local protein synthesis in mammalian cells
Paper: Mechanisms and cellular roles of local protein synthesis in mammalian cells. Alexis J Rodriguez, et al. Curr Opin Cell Biol. ;20(2):144-149. PMC2404115, F1

Caption: Localizing mRNA to be transported to the neuronal processes begins RNP (L-RNP) formation within the nucleus, helping to ensure stringent translational repression. In the cell soma after export the mRNA (blue line) and associated RNA binding proteins (gray circle) form the L-RNP. In one pathway, an L-RNP is actively transported along the axon (axonal mRNA transport) to the growth cone where guidance cues activate local signal transduction pathways (yellow stars). This activates kinases (open circle; inactive kinase, red circle; activated kinase) that modify components of the transport and/or translation machinery, resulting in local translation (represented by 40S and 60S ribosomal subunits) of the mRNA toward the direction of the guidance cues to aid in navigation of the growth cone. In another pathway an L-RNP is actively transported into the dendrites (dendritic mRNA transport). At the post-synaptic region of activated synapses (green pre-synaptic terminal) synaptic activity activates signal transduction pathways, activating kinases that modify components of the transport and/or translation machinery, resulting in local translation of the mRNA in the vicinity of the guidance cues. The lack of activated kinases at non-stimulated synapses (red pre-synaptic terminal) does not cause translational de-repression at these sites.
